microRNA: hsa-miR-6842-5p
Species: Mus musculus
Database: miRTarBase
Content: experimentally tested microRNA to target interactions; genes are those of the organism named

Weak evidence from HITS-CLIP聽, PMID 24038734 (1):
- Itga11 (integrin alpha 11)
